fatty acid β-oxidation I (generic)

Source: MetaCyc pathway diagram

Identifier: FAO-PWY

Processes:
1. a (3R)-3-hydroxyacyl-CoA <=> a (3S)-3-hydroxyacyl-CoA
   catalysed by: multifunctional protein MFP II [glyoxysome]; FadB (inhibited by tris-hydrochloride, iodoacetamide); MFP a [peroxisome]; multifunctional protein MFP I [glyoxysome]; multifunctional protein MFP III; FadB; FadJ
2. NAD+ + a (3S)-3-hydroxyacyl-CoA => NADH + a 3-oxoacyl-CoA + H+
   catalysed by: MFP a [peroxisome]; 3-hydroxy-2-methylbutyryl-CoA dehydrogenase subunit; FadB; FadJ; PBE [peroxisome]; multifunctional protein MFP III; multifunctional protein MFP I [glyoxysome]; peroxisomal fatty acid β-oxidation multifunctional protein MFP2; multifunctional protein MFP II [glyoxysome]; FadB (inhibited by tris-hydrochloride, iodoacetamide); HCDH [mitochondrion]
3. coenzyme A + a 3-oxoacyl-CoA <=> a 2,3,4-saturated fatty acyl CoA + acetyl-CoA
   catalysed by: NSL-TP [peroxisome]; PcaF; 3-ketoacyl-CoA thiolase 2, peroxisomal; FadI; FadA (inhibited by N-ethylmaleimide, tris, iodoacetamide); peroxisomal 3-ketoacyl-CoA thiolase; T1; 3-ketoacyl-CoA thiolase / 3-oxoacyl CoA thiolase; trifunctional enzyme beta subunit, mitochondrial precursor [mitochondrion]; FadA
4. ATP + a 2,3,4-saturated fatty acid + coenzyme A => AMP + a 2,3,4-saturated fatty acyl CoA + diphosphate
   catalysed by: FadD (needs or is activated by Mg2+) (inhibited by perchlorate, thiocyanate); LACS 6; long-chain acyl-CoA synthetase 8 ACSBG2; hBG1; long-chain-fatty-acid--CoA ligase 1; medium-chain acyl-CoA synthetase [peroxisomal membrane]; long-chain acyl-CoA synthetase 7 [peroxisome]; long-chain acyl-CoA synthetase 6 [peroxisome]; FadK [plasma membrane]; LACS 3; LACS 4; LACS 5; FATP-2 [peroxisomal membrane]
5. a 2,3,4-saturated fatty acyl CoA + H+ + an oxidized electron-transfer flavoprotein => a reduced electron-transfer flavoprotein + a (2E)-alk-2-enoyl-CoA
   catalysed by: FadE [plasma membrane]
6. a (3S)-3-hydroxyacyl-CoA => H2O + a (2E)-alk-2-enoyl-CoA
   catalysed by: multifunctional protein MFP II [glyoxysome]; PBE [peroxisome]; FadB (inhibited by tris-hydrochloride, iodoacetamide); MFP a [peroxisome]; SCEH [mitochondrion]; multifunctional protein MFP I [glyoxysome]; peroxisomal fatty acid β-oxidation multifunctional protein AIM1; multifunctional protein MFP III; FadJ
7. a (3Z)-alk-3-enoyl-CoA <=> a (2E)-alk-2-enoyl-CoA
   catalysed by: delta-3, delta2-enoyl-CoA isomerase; multifunctional protein MFP II [glyoxysome]; FadB (inhibited by tris-hydrochloride, iodoacetamide, N-ethylmaleimide); MFP a [peroxisome]; FadJ; multifunctional protein MFP III; Δ3-Δ2 -enoyl-CoA isomerase; FadB; ECI2 [peroxisome]
